Organism: Homo sapiens

Ligands in cell-cell communication lists:
- XCL1 (Lymphotactin): listed by Baccin 2019 (via LIANA), CellCall (via LIANA), CellChatDB (via LIANA), CellChatDB v2, CellPhoneDB (via LIANA), CellPhoneDB v5, CellTalkDB, Cellinker (via LIANA), ConnectomeDB2025, Guide to Pharmacology (via LIANA), HPMR (via LIANA), ICELLNET (via LIANA), ICELLNET v2, Kirouac 2010 (via LIANA), LIANA consensus, LRdb, NicheNet v1, NicheNet v2, OmniPath ligrecextra, Pavlicev 2017, Qiao 2014, Ramilowski 2015, connectomeDB2020, iTALK; XCR signalling; secreted signaling; KEGG: hsa04060; Signaling by Lymphotactin; ligand-receptor; Chemokine: C; secreted ligand; literature supported; stimulation; cytokine; PMID 24218476, 9632725, 22633458, 10699158, 11446740, 10518929, 25497737, 19556286
- XCL2 (Cytokine SCM-1 beta): listed by CellCall (via LIANA), CellChatDB (via LIANA), CellChatDB v2, CellPhoneDB (via LIANA), CellPhoneDB v5, CellTalkDB, Cellinker (via LIANA), ConnectomeDB2025, Guide to Pharmacology (via LIANA), ICELLNET (via LIANA), ICELLNET v2, Kirouac 2010 (via LIANA), LIANA consensus, LRdb, NicheNet v1, NicheNet v2, OmniPath ligrecextra, Pavlicev 2017, Qiao 2014, Ramilowski 2015, connectomeDB2020, iTALK; XCR signalling; secreted signaling; KEGG: hsa04060; Signaling by Lymphotactin; ligand-receptor; Chemokine: C; secreted ligand; literature supported; stimulation; PMID 9632725, 22633458, 10699158, 11446740, 19556286, 25497737
- CXCL2 (C-X-C motif chemokine 2): listed by Baccin 2019 (via LIANA), CellCall (via LIANA), CellTalkDB, Cellinker (via LIANA), LIANA consensus, LRdb, NicheNet v1, NicheNet v2, OmniPath ligrecextra, Ramilowski 2015, connectomeDB2020, iTALK; secreted ligand; literature supported; stimulation; cytokine; PMID 10679309, 10518929
- AGT (Angiotensinogen): listed by NicheNet v1; predicted
- ANXA1 (Annexin A1): listed by NicheNet v1; predicted
- APP (Amyloid-beta precursor protein): listed by NicheNet v1; predicted
- AVP (Vasopressin-neurophysin 2-copeptin): listed by NicheNet v1; predicted
- CCK (Cholecystokinin): listed by NicheNet v1; predicted
- EDN1 (Endothelin-1): listed by NicheNet v1; predicted
- EDN2 (Endothelin-2): listed by NicheNet v1; predicted
- EDN3 (Endothelin-3): listed by NicheNet v1; predicted
- F2 (Prothrombin): listed by NicheNet v1; predicted
- GAST (Gastrin): listed by NicheNet v1; predicted
- GCG (Pro-glucagon): listed by NicheNet v1; predicted
- GHRL (Appetite-regulating hormone): listed by NicheNet v1; predicted
- GNRH1 (Progonadoliberin-1): listed by NicheNet v1; predicted
- GRP (Gastrin-releasing peptide): listed by NicheNet v1; predicted
- HCRT (Hypocretin neuropeptide precursor): listed by NicheNet v1; predicted
- KISS1 (Metastasis-suppressor KiSS-1): listed by NicheNet v1; predicted
- KNG1 (Kininogen-1): listed by NicheNet v1; predicted
- NMB (Neuromedin-B): listed by NicheNet v1; predicted
- NMS (Neuromedin-S): listed by NicheNet v1; predicted
- NMU (Neuromedin-U): listed by NicheNet v1; predicted
- NPFF (Pro-FMRFamide-related neuropeptide FF): listed by NicheNet v1; predicted
- NPS (Neuropeptide S): listed by NicheNet v1; predicted
- NTS (Neurotensin/neuromedin N): listed by NicheNet v1; predicted
- OXT (Oxytocin-neurophysin 1 proprotein): listed by NicheNet v1; predicted
- PMCH (Pro-MCH): listed by NicheNet v1; predicted
- PROK1 (Prokineticin-1): listed by NicheNet v1; predicted
- PROK2 (Prokineticin-2): listed by NicheNet v1; predicted
- QRFP (Orexigenic neuropeptide QRFP): listed by NicheNet v1; predicted
- SAA1 (Serum amyloid A-1 protein): listed by NicheNet v1; predicted
- TAC1 (Protachykinin-1): listed by NicheNet v1; predicted
- TAC3 (Tachykinin-3): listed by NicheNet v1; predicted
- TRH (Pro-thyrotropin-releasing hormone): listed by NicheNet v1; predicted
- UTS2 (Urotensin-2): listed by NicheNet v1; predicted
- UTS2B (Urotensin-2B): listed by NicheNet v1; predicted

Receptor: XCR1
Protein name: Chemokine XC receptor 1